EPRS1 (Homo sapiens): relations recorded in Comparative Toxicogenomics Database
Gene-to-gene relations here were derived automatically, often by joining two papers through a shared chemical. They need not mean that one gene acts on the other.

EPRS1 has its expression controlled by FGF2 [PMID 37664457].
EPRS1 has its state changed by AQP7 [PMID 11972053, 32406909]; AQP9 [PMID 11972053, 19341753, 32406909]; AS3MT [PMID 28537708, 32406909]; CTSL [PMID 23968587, 32406909]; GSTO1 [PMID 16930657, 32406909]; OGA; PNP [PMID 12928150, 19248796, 32406909]; SLCO1B1 [PMID 16479312, 32406909].
EPRS1 is affected by 1-chloro-2,4-dinitrobenzene; 4,4'-sulfonyldiphenol [PMID 34186270]; 5-fluorouracil [PMID 16709241]; Aflatoxin B2 alpha [PMID 30157460]; Bisphenol B [PMID 34186270]; FR900359 [PMID 37730182]; L-ascorbic acid [PMID 19197388]; Lactic Acid [PMID 30851411]; N(alpha)-methyl-L-tryptophan [PMID 31054353]; Resveratrol [PMID 23557933]; T-2 toxin [PMID 34581912]; all-trans-retinoic acid [PMID 33167477]; aristolochic acid A [PMID 33212167]; arsenite(3-) [PMID 32406909]; benzo[a]pyrene diol epoxide I [PMID 19150397, 20018196, 26238291]; bisphenol A [PMID 20678512, 23798566, 30816183, 30903817, 31675489, 32528016 and 3 more]; bisphenol F [PMID 34186270]; cadmium atom [PMID 35301059]; cadmium dichloride [PMID 23741332, 25596134, 25993096, 26472689]; caffeine [PMID 35688186]; chloroacetaldehyde [PMID 25596134]; chloropicrin [PMID 26352163]; cidofovir anhydrous [PMID 25596134]; cisplatin [PMID 25596134]; clodronic acid [PMID 25596134].
EPRS1 is affected by coumarin [PMID 35688186]; cyclosporin A [PMID 20106945, 21632981, 25562108, 25596134, 27989131]; dioxygen [PMID 25596134]; enzyme inhibitor [PMID 23301498]; fenofibrate [PMID 25596134]; geldanamycin [PMID 26705709]; hydralazine [PMID 17183730]; hydrogen peroxide [PMID 20044591]; ibuprofen [PMID 25596134]; ivermectin [PMID 32959892]; levonorgestrel [PMID 19074003]; menadione [PMID 20044591]; ochratoxin A [PMID 30559759]; perfluorononanoic acid [PMID 32588087]; perfluorooctane-1-sulfonic acid [PMID 36864359]; phenobarbital [PMID 35881160]; ribonucleotide; silicon dioxide [PMID 25351596]; sodium arsenite [PMID 30528433]; sunitinib [PMID 31533062]; testosterone enanthate [PMID 17440010]; testosterone undecanoate [PMID 19074003]; thapsigargin [PMID 22378314]; thimerosal [PMID 27188386]; titanium dioxide [PMID 30910687].
EPRS1 is affected by tunicamycin [PMID 22378314, 29453283]; valproic acid [PMID 17183730, 23179753, 27188386]; vorinostat [PMID 27188386]; zoledronic acid [PMID 25596134].
EPRS1 is in a complex with G3BP1.